GSR (Homo sapiens): relations recorded in HumanCyc
These relations were computed from reaction records, so a cited paper may support only one of the underlying steps.

GSR catalyses a step that follows the step catalysed by ALOX15 [PMID 923580, 4448168, 8376607]; GLRX [PMID 923580, 947404, 2394726, 4448168, 7851394, 14086726]; GSTO1 [PMID 923580, 947404, 4448168, 10783391, 11511179, 14086726 and 2 more].
GSR catalyses a step that precedes the step catalysed by ALOX15 [PMID 923580, 4448168, 8376607]; CHAC1 [PMID 923580, 947404, 1569062, 4448168, 14086726, 19109178 and 2 more]; CHAC2 [PMID 923580, 947404, 1569062, 4448168, 14086726, 19109178 and 2 more]; GGT3P [PMID 923580, 4448168]; GGT5 [PMID 923580, 1676842, 4448168]; GGT6 [PMID 923580, 4448168, 18357469]; GGT7 [PMID 923580, 4448168, 18357469]; GLO1 [PMID 923580, 947404, 1569062, 4448168, 7684374, 8449929 and 3 more]; GLRX [PMID 923580, 947404, 1569062, 2394726, 4448168, 7851394 and 1 more]; GSTA1 [PMID 923580, 947404, 1569062, 4448168, 6989049, 8182750 and 25 more]; GSTA2 [PMID 923580, 947404, 1569062, 4448168, 6989049, 8182750 and 25 more]; GSTA3 [PMID 923580, 947404, 1569062, 4448168, 8182750, 8203914 and 20 more]; GSTA4 [PMID 923580, 947404, 1569062, 4448168, 8182750, 8203914 and 20 more]; GSTA5 [PMID 923580, 947404, 1569062, 4448168, 8182750, 8203914 and 20 more]; GSTK1 [PMID 31912, 237878, 923580, 4380255, 4448168, 8244977 and 13 more]; GSTM1 [PMID 923580, 947404, 1569062, 3395122, 4448168, 6989049 and 26 more]; GSTM2 [PMID 923580, 947404, 1569062, 4448168, 8182750, 8203914 and 20 more]; GSTM3 [PMID 923580, 947404, 1569062, 4448168, 8182750, 8203914 and 20 more]; GSTM4 [PMID 923580, 947404, 1569062, 4448168, 8182750, 8203914 and 24 more]; GSTM5 [PMID 923580, 947404, 1569062, 4448168, 8182750, 8203914 and 20 more]; GSTO1 [PMID 923580, 947404, 1569062, 4448168, 8182750, 8203914 and 23 more]; GSTO2 [PMID 923580, 947404, 1569062, 4448168, 8182750, 8203914 and 22 more]; GSTP1 [PMID 807573, 923580, 947404, 1569062, 3395122, 3457020 and 28 more]; GSTT1 [PMID 923580, 947404, 1569062, 3395122, 4448168, 8182750 and 21 more]; GSTT2 [PMID 923580, 947404, 1569062, 4448168, 8182750, 8203914 and 20 more].
GSR catalyses a step that precedes the step catalysed by GSTZ1 [PMID 31912, 237878, 923580, 947404, 1569062, 4380255 and 47 more]; LTC4S [PMID 923580, 947404, 1454853, 1569062, 4448168, 7937884 and 8 more]; MGST1 [PMID 31912, 237878, 923580, 947404, 1569062, 3372534 and 19 more]; MGST2 [PMID 923580, 947404, 1569062, 3372534, 4448168, 8703034 and 4 more]; MGST3 [PMID 923580, 947404, 1569062, 3372534, 4448168, 8703034 and 4 more]; SQOR [PMID 923580, 4448168, 22852582].